Type: protein
Organism: Homo sapiens

Targets:
[this protein] down-regulates the activity of MSX1 by binding. PMID 9697309
[this protein] increases the expression of CGA by transcriptional regulation. PMID 7513049

Regulator: LHX2
Identifier: P50458
Protein name: LIM/homeobox protein Lhx2